Cadmium Chloride
Folsomia candida, Comparative Toxicogenomics Database, MeSH D019256

Cadmium Chloride results in decreased expression of mRNA:
- ACAA2, AVIL, BTBVII, CBG14364, CBR2, CBR-DPY-11, CBR-GST-11, CBR-GST-12, CBR-HEX-1, CBR-PMP-2, CBR-SMA-1, CPR66CB, DHC64C, EIF4EBP1, EST1, FABP7A, FADS1, FLNA, GART, GOT1, GPI, GPI-1, GSTM1, HMGCL, KST, LAMA1, LIPH, MCCC1, MCM3, MCM6, MF-CPA, MRPS9, NAAT1, NEP1, NPC2B, PDIA3, PEBP1, PNP, PSMC2, PSMD3, REG1, RPL13, RPL24, RPLP0, SLC2A8, SLS, SME, SOD1, SRRM1, TXN (PMID 19031917)

Cadmium Chloride results in increased expression of mRNA:
- ACTR2B, ATE1, ATP6, CBG19289, CBR-UNC-18, CHER, CHMP1A, DBH, EEF1BETA, FAF1, GBA3, GST-11, LCT, MOXD1, NEP2, NORK, NPC2, PLSCR1, PSAT1, RAB-18, RPT6, TNNC2, TPMT, TPRXL, TXNRD1, TYRR (PMID 19031917)
- ABCC1, BCS1L, CAT, GLRA1, RDH11 (PMID 21362169)

Cadmium Chloride affects the expression of mRNA:
- BCS1L (PMID 19486513)
- SOD1 (PMID 19031917)
